MNXR107531: R02471

Reaction: NADH + H(+) + (R)-4-dehydropantoate = (R)-pantoate + NAD(+)
Mass and charge balanced.
EC numbers: 1.1.1.106 (pantoate 4-dehydrogenase)

The same reaction in each source database:
- KEGG R02471: (R)-Pantoate + NAD+ <=> (R)-4-Dehydropantoate + NADH + H+
- MetaCyc PANTOATE-4-DEHYDROGENASE-RXN: (R)-pantoate + NAD+ = (R)-4-dehydropantoate + NADH + H+
- Rhea 23000: (R)-pantoate + NAD(+) = (R)-4-dehydropantoate + NADH + H(+)
- ModelSEED rxn01789 (R02471; (R)-pantoate:NAD+ 4-oxidoreductase; D-pantoate:NAD+ 4-oxidoreductase; pantoate 4-dehydrogenase; pantoate dehydrogenase; pantothenase): NAD + Pantoate = NADH + H+ + (R)-4-Dehydropantoate
